Drug: Pilavapadin phosphate (USAN)
KEGG drug D13081

Properties
  Formula: C19H23F4N3O. H3PO4
  Exact mass: 483.1546
  Mol weight: 483.39

Efficacy
  Pain relief, Adaptor protein 2-associated kinase 1 inhibitor

Targets
  AAK1

Classification
  Target-based classification of drugs > Protein kinases > Serine/threonine kinases > Other > AAK1

Comment
  Treatment of neuropathic pain including diabetic peripheral neuropathy and postherpetic neuralgia
  Chemical structure group: DG03336

Cross-references
  CAS: 2977251-24-2
  PubChem: 507530396
